MNXR120088: reaction in the MetaNetX namespace

Reaction: NADH + H(+) + all-trans-adonixanthin + O2 = 2-hydroxyadonixanthin + NAD(+) + H2O
Mass and charge balanced.
Compounds:
- NADH (MNXM10; chebi:57945), C21H27N7O14P2, charge -2, SMILES NC(=O)C1=CN([C@@H]2O[C@H](COP(=O)([O-])OP(=O)([O-])OC[C@H]3O[C@@H](N4C=NC5=C4N=CN=C5N)[C@H](O)[C@@H]3O)[C@@H](O)[C@H]2O)C=CC1
- H(+) (MNXM1; mnx:PROTON), H, charge 1, SMILES [H+]
- all-trans-adonixanthin (MNXM3897; chebi:80217), C40H54O3, charge 0, SMILES CC1=C(/C=C/C(C)=C/C=C/C(C)=C/C=C/C=C(C)/C=C/C=C(C)/C=C/C2=C(C)C(=O)[C@@H](O)CC2(C)C)C(C)(C)C[C@H](O)C1
- O2 (MNXM735438; chebi:15379), O2, charge 0, SMILES O=O
- 2-hydroxyadonixanthin (MNXM147726; metacycM:CPD-17662), C40H54O4, charge 0, SMILES CC1=C(/C=C/C(C)=C/C=C/C(C)=C/C=C/C=C(C)/C=C/C=C(C)/C=C/C2=C(C)C(=O)C(O)[C@H](O)C2(C)C)C(C)(C)CC(O)C1
- NAD(+) (MNXM8; chebi:57540), C21H26N7O14P2, charge -1, SMILES NC(=O)C1=CC=C[N+]([C@@H]2O[C@H](COP(=O)([O-])OP(=O)([O-])OC[C@H]3O[C@@H](N4C=NC5=C4N=CN=C5N)[C@H](O)[C@@H]3O)[C@@H](O)[C@H]2O)=C1
- H2O (WATER; mnx:WATER), H2O, charge 0, SMILES [H]O[H]
EC numbers: 1.14.13

The same reaction in each source database:
- MetaCyc RXN-16439: adonixanthin + NADH + H+ + dioxygen => 2-hydroxyadonixanthin + NAD+ + H2O
- ModelSEED rxn42469: NADH + O2 + H+ + Adonixanthin = H2O + NAD + 2-hydroxyadonixanthin
